MNXR135504: reaction in the MetaNetX namespace

Reaction: (S)-4-hydroxymandelate + CO2 = 3-(4-hydroxyphenyl)pyruvate
Not balanced or not checked.
Compounds:
- (S)-4-hydroxymandelate (MNXM1301; chebi:17210), C8H7O4, charge -1, SMILES O=C([O-])[C@@H](O)C1=CC=C(O)C=C1
- CO2 (MNXM13; chebi:16526), CO2, charge 0, SMILES O=C=O
- 3-(4-hydroxyphenyl)pyruvate (MNXM153; chebi:36242), C9H7O4, charge -1, SMILES O=C([O-])C(=O)CC1=CC=C(O)C=C1

The same reaction in each source database:
- ModelSEED rxn07124: p-hydroxyphenylpyruvate = CO2 + (S)-4-Hydroxymandelate
